Basic Blue 99
Homo sapiens, Comparative Toxicogenomics Database, MeSH C065730

Effects on cell and tissue processes:
- Basic Blue 99 results in increased apoptotic process, in HaCaT Cells (PMID 32818478)
- Basic Blue 99 results in decreased cellular metabolic process, in HaCaT Cells (PMID 32818478)
- Basic Blue 99 results in increased necrotic cell death, in HaCaT Cells (PMID 32818478)
- Basic Blue 99 results in increased phosphatidylserine exposure on apoptotic cell surface, in HaCaT Cells (PMID 32818478)
